Relations of Homo sapiens SH3YL1 in Comparative Toxicogenomics Database, through Pathway Commons
Pathway Commons computed the links between genes from records about chemicals. Many just mean that two genes share a chemical or a treatment in the cited papers.

SH3YL1 has its expression controlled by NOG [PMID 27188386]; TGFB1 [PMID 30165855].
SH3YL1 is affected by 17beta-estradiol [PMID 30165855]; 2,3,7,8-tetrachlorodibenzodioxine [PMID 17949056, 21215274, 21632981, 23152189, 33387578]; 4,4'-sulfonyldiphenol [PMID 31601247]; CGP 52608 [PMID 28238834]; N(alpha)-methyl-L-tryptophan [PMID 31054353]; Resveratrol [PMID 23557933]; Vincristine [PMID 23649840]; aflatoxin B1 [PMID 27153756]; all-trans-retinoic acid [PMID 21934132]; benzo[a]pyrene [PMID 17942131, 32234424]; bisphenol A [PMID 25047013, 31601247, 33376534]; butanal [PMID 26079696]; calcitriol [PMID 21592394]; copper(II) sulfate [PMID 19549813]; cosmetic [PMID 33325755]; coumestrol [PMID 19167446]; cyclosporin A [PMID 17942131, 25562108]; dicrotophos [PMID 28302478]; dorsomorphin [PMID 27188386]; doxorubicin [PMID 29803840]; flame retardant [PMID 33325755]; fulvestrant [PMID 31601247]; menadione [PMID 20044591]; perfluorooctanoic acid [PMID 33325755]; phenylmercury acetate [PMID 26272509, 27188386].
SH3YL1 is affected by phytoestrogen [PMID 33325755]; plasticiser [PMID 33325755]; quercetin [PMID 21632981]; sunitinib [PMID 31533062]; temozolomide [PMID 31758290]; testosterone [PMID 21592394]; trichostatin A [PMID 24935251, 26272509, 27188386]; urethane [PMID 28818685]; valproic acid [PMID 24383497, 25979313, 26272509, 27188386, 29154799].
SH3YL1 is in a complex with RORA.